Pathway: chorismate biosynthesis
Organism: Sinorhizobium medicae (strain WSM419) (Ensifer medicae)

Class: Metabolic intermediate biosynthesis

Sub-pathway: chorismate from D-erythrose 4-phosphate and phosphoenolpyruvate
Step 2 of 7: 3-dehydroquinate synthase, gene aroB (Smed_2564), UniProt A6UCL4, EC 4.2.3.4
  7-phospho-2-dehydro-3-deoxy-D-arabino-heptonate = 3-dehydroquinate + phosphate [RHEA:21968]
  Cofactors: Co(2+), Zn(2+), NAD(+)
  Location: Cytoplasm
  Function: Catalyzes the conversion of 3-deoxy-D-arabino-heptulosonate 7-phosphate (DAHP) to dehydroquinate (DHQ).
  Evidence for the pathway: by sequence model
Step 3 of 7: 3-dehydroquinate dehydratase, gene aroQ (Smed_0954), UniProt A6U828, EC 4.2.1.10
  3-dehydroquinate = 3-dehydroshikimate + H2O [RHEA:21096]
  Function: Catalyzes a trans-dehydration via an enolate intermediate.
  Evidence for the pathway: by sequence model
Step 4 of 7: Shikimate dehydrogenase (NADP(+)), gene aroE (Smed_3211), UniProt A6UEF5, EC 1.1.1.25
  shikimate + NADP(+) = 3-dehydroshikimate + NADPH + H(+) [RHEA:17737]
  Evidence for the pathway: by sequence model
Step 7 of 7: Chorismate synthase, gene aroC (Smed_0515), UniProt A6U6U1, EC 4.2.3.5
  5-O-(1-carboxyvinyl)-3-phosphoshikimate = chorismate + phosphate [RHEA:21020]
  Cofactors: FMNH2
  Evidence for the pathway: by sequence model
